Pathway: tRNA-queuosine biosynthesis
Organism: Streptococcus pneumoniae (strain ATCC 700669 / Spain 23F-1)

Class: tRNA modification

Member: Queuine tRNA-ribosyltransferase, gene tgt (SPN23F20810), UniProt B8ZPB8, EC 2.4.2.29
  7-aminomethyl-7-carbaguanine + guanosine(34) in tRNA = 7-aminomethyl-7-carbaguanosine(34) in tRNA + guanine [RHEA:24104]
  Cofactors: Zn(2+)
  Evidence for the pathway: by sequence model
